EC 4.4.1.16, selenocysteine lyase (SABIO-RK enzyme)
Other names: L-selenocysteine selenide-lyase (L-alanine-forming); selenocysteine reductase; selenocysteine beta-lyase
Class: Lyases > Carbon-sulfur lyases > Carbon-sulfur lyases

Reactions measured:
- L-Selenocysteine + Reduced acceptor <-> L-Alanine + Acceptor + Selenide
- Selenocysteine + Reduced acceptor <-> L-Alanine + Acceptor + Selenide
- Reduced acceptor + 3-Sulfino-L-alanine <-> L-Alanine + SO2 + Acceptor
- L-Cysteine + Acceptor <-> L-Alanine + S-sulfanyl-acceptor